Enzyme: arylamine N-acetyltransferase
EC 2.3.1.5
Class: Transferases > Acyltransferases > Transferring groups other than aminoacyl groups
Systematic name: acetyl-CoA:arylamine N-acetyltransferase
Also called: arylamine acetylase; beta-naphthylamine N-acetyltransferase; 4-aminobiphenyl N-acetyltransferase; acetyl CoA-arylamine N-acetyltransferase; 2-naphthylamine N-acetyltransferase; arylamine acetyltransferase; indoleamine N-acetyltransferase; N-acetyltransferase (ambiguous); p-aminosalicylate N-acetyltransferase; serotonin acetyltransferase; serotonin N-acetyltransferase

Reaction:
- acetyl-CoA + an arylamine = CoA + an N-acetylarylamine

Reactions in KEGG:
- Acetyl-CoA + Aniline <=> CoA + Acetanilide (R02387)
- 1,7-Dimethylxanthine <=> 5-Acetylamino-6-formylamino-3-methyluracil (R07940)
- 2,4-Diamino-6-nitrotoluene + Acetyl-CoA <=> 4-Acetamido-2-amino-6-nitrotoluene + CoA (R08036)
- Acetyl-CoA + Isoniazid <=> CoA + N-Acetylisoniazid (R08248)
- Acetyl-CoA + Acetylhydrazine <=> CoA + N,N'-Diacetylhydrazine (R08250)
- Acetyl-CoA + Hydrazine <=> CoA + Acetylhydrazine (R11902)

Substrates:
- acetyl-CoA; arylamine

Products:
- CoA; N-acetylarylamine

Pathways:
- Caffeine metabolism (map00232)
- Nitrotoluene degradation (map00633)
- Drug metabolism - other enzymes (map00983)
- Metabolic pathways (map01100)
- Biosynthesis of secondary metabolites (map01110)
- Microbial metabolism in diverse environments (map01120)

Comment:
- Wide specificity for aromatic amines, including serotonin; also catalyses acetyl-transfer between arylamines without CoA.

Orthologs:
- arylamine N-acetyltransferase (nat, K00622): human NAT2, NAT1

History:
- EC 2.3.1.5 created 1961

References:
- CHOU TC and LIPMANN F. Separation of acetyl transfer enzymes in pigeon liver extract. J Biol Chem 196:89-103 (1952) PMID:12980945
- Paul RC and Ratledge C. Further studies on anthranilate N-acetyltransferase and the metabolism of N-acetylanthranilic acid in Aerobacter aerogenes. Biochim Biophys Acta 320:9-15 (1973) PMID:4748369
- TABOR H et al. The enzymatic acetylation of amines. J Biol Chem 204:127-38 (1953) PMID:13084583
- WEISSBACH H et al. The exzymic acetylation of serotonin and other naturally occurring amines. Biochim Biophys Acta 54:190-2 (1961) PMID:14005907
